EC 2.7.7 (BRENDA)
MetaCyc pathways: CDP-D-arabitol biosynthesis; CDP-D-mannitol biosynthesis; CMP-N-acetyl-7-O-acetylneuraminate biosynthesis; CMP-diacetamido-8-epilegionaminic acid biosynthesis; CMP-legionaminate biosynthesis I; FR-900098 and FR-33289 antibiotics biosynthesis; L-ascorbate biosynthesis II (plants, L-gulose pathway); UDP-alpha-D-galacturonate biosynthesis II (from D-galacturonate); colibactin biosynthesis; cytidine-5'-diphosphate-glycerol biosynthesis; dapdiamides biosynthesis; echinomycin and triostin A biosynthesis; lincomycin A biosynthesis; phosalacine biosynthesis; phosphatidylcholine biosynthesis IV; phosphinothricin tripeptide biosynthesis; platensimycin biosynthesis; tRNA-uridine 2-thiolation (cytoplasmic); thiocoraline biosynthesis
KEGG pathways: Amino sugar and nucleotide sugar metabolism; Ascorbate and aldarate metabolism